Reactions of EC class 2.1.5 outside named pathways (BKMS-react)

- sesamin methylene transferase (EC 2.1.5.1): (+)-sesamin + tetrahydrofolate = (+)-demethylpiperitol + 5,10-methylenetetrahydrofolate
   note: natural substrates
   ids: MetaCyc RXN-18465; BRENDA BR52315
- sesamin methylene transferase (EC 2.1.5.1): (+)-demethylpiperitol + tetrahydrofolate = (+)-didemethylpinoresinol + 5,10-methylenetetrahydrofolate
   note: natural substrates
   ids: MetaCyc RXN-18466; BRENDA BR52316